# Betanodavirus RNA-directed RNA polymerase
KEGG ortholog K26396
Symbol: RdRp
EC: 2.7.7.48
